Curated chemical-gene interactions, Comparative Toxicogenomics Database
Organism: Homo sapiens

Interactions in context:
- the compound binds to and results in increased lipidation of AGT protein modified form (PMID 26111765)

Compound: 4-hydroperoxy-2-nonenal (MeSH C547259)
